Acetylcysteine
Oncorhynchus mykiss, Comparative Toxicogenomics Database, MeSH D000111

Interactions in context:
- Acetylcysteine inhibits the reaction [cypermethrin results in decreased activity of ACHE protein] (PMID 33412942)
- Acetylcysteine inhibits the reaction [cypermethrin results in increased activity of CASP3 protein] (PMID 33412942)
- Acetylcysteine inhibits the reaction [cypermethrin results in decreased activity of CAT protein] (PMID 33412942)
- Acetylcysteine inhibits the reaction [Acetaminophen results in increased activity of GPT protein] (PMID 19267363)
- Acetylcysteine inhibits the reaction [cypermethrin results in increased expression of GPT protein] (PMID 30801904)
- Acetylcysteine inhibits the reaction [cypermethrin results in increased activity of MPO protein] (PMID 30801904, 33412942)

Effects on cell and tissue processes:
- Acetylcysteine inhibits the reaction [cypermethrin results in decreased arylesterase activity], in Blood (PMID 30801904)
- Acetylcysteine inhibits the reaction [[cypermethrin results in increased cellular response to DNA damage stimulus] which results in increased abundance of 8-Hydroxy-2'-Deoxyguanosine], in Blood (PMID 30801904)
- Acetylcysteine inhibits the reaction [[cypermethrin results in increased detection of oxidative stress] which results in increased abundance of Malondialdehyde], in Gills (PMID 33412942)
- Acetylcysteine inhibits the reaction [[cypermethrin results in increased detection of oxidative stress] which results in increased abundance of Malondialdehyde], in Liver (PMID 33412942)
- Acetylcysteine inhibits the reaction [[cypermethrin results in increased detection of oxidative stress] which results in increased abundance of Malondialdehyde], in Kidney (PMID 33412942)
- Acetylcysteine inhibits the reaction [[cypermethrin results in increased DNA modification] which results in increased abundance of 8-Hydroxy-2'-Deoxyguanosine], in Gills (PMID 33412942)
- Acetylcysteine inhibits the reaction [[cypermethrin results in increased DNA modification] which results in increased abundance of 8-Hydroxy-2'-Deoxyguanosine], in Liver (PMID 33412942)
- Acetylcysteine inhibits the reaction [[cypermethrin results in increased DNA modification] which results in increased abundance of 8-Hydroxy-2'-Deoxyguanosine], in Kidney (PMID 33412942)
- Acetylcysteine inhibits the reaction [cypermethrin results in decreased glutathione peroxidase activity], in Liver (PMID 33412942)
- Acetylcysteine inhibits the reaction [cypermethrin results in decreased glutathione peroxidase activity], in Kidney (PMID 33412942)
- Acetylcysteine inhibits the reaction [Acetaminophen results in increased L-aspartate:2-oxoglutarate aminotransferase activity], in Serum (PMID 19267363)
- Acetylcysteine inhibits the reaction [Acetaminophen results in increased leukocyte migration involved in inflammatory response], in Liver (PMID 19267363)
- Acetylcysteine inhibits the reaction [Acetaminophen results in increased lipoprotein biosynthetic process], in Serum (PMID 19267363)
- Acetylcysteine inhibits the reaction [Acetaminophen results in increased necrotic cell death], in Liver (PMID 19267363)
- Acetylcysteine inhibits the reaction [cypermethrin results in decreased superoxide dismutase activity], in Gills (PMID 33412942)
- Acetylcysteine inhibits the reaction [cypermethrin results in decreased superoxide dismutase activity], in Liver (PMID 33412942)
- Acetylcysteine inhibits the reaction [cypermethrin results in decreased superoxide dismutase activity], in Kidney (PMID 33412942)
